Pathway: CTP biosynthesis via salvage pathway
Organism: Pasteurella multocida (strain Pm70)

Class: Pyrimidine metabolism

Sub-pathway: CTP from cytidine
Step 1 of 3: Uridine kinase, gene udk (PM0952), UniProt Q9CM85, EC 2.7.1.48
  uridine + ATP = UMP + ADP + H(+) [RHEA:16825]
  cytidine + ATP = CMP + ADP + H(+) [RHEA:24674]
  Location: Cytoplasm
  Evidence for the pathway: by sequence model
